4-nitrocatechol
Rattus norvegicus, Comparative Toxicogenomics Database, MeSH C001833

Interactions in context:
- COMT protein results in increased methylation of 4-nitrocatechol (PMID 11160877)
- CYP2E1 protein results in increased chemical synthesis of 4-nitrocatechol (PMID 31870919)
- [CYP2E1 protein results in increased metabolism of 4-nitrophenol] which results in increased chemical synthesis of 4-nitrocatechol (PMID 31870919)
- daidzein inhibits the reaction [[CYP2E1 protein results in increased metabolism of 4-nitrophenol] which results in increased chemical synthesis of 4-nitrocatechol] (PMID 31870919)
- isobavachalcone inhibits the reaction [[CYP2E1 protein results in increased metabolism of 4-nitrophenol] which results in increased chemical synthesis of 4-nitrocatechol] (PMID 31870919)
- neobavaisoflavone inhibits the reaction [[CYP2E1 protein results in increased metabolism of 4-nitrophenol] which results in increased chemical synthesis of 4-nitrocatechol] (PMID 31870919)
- psoralidin inhibits the reaction [[CYP2E1 protein results in increased metabolism of 4-nitrophenol] which results in increased chemical synthesis of 4-nitrocatechol] (PMID 31870919)
